MNXR122816: reaction in the MetaNetX namespace

Reaction: afrormosin + D-glucose = afrormosin-7-O-glucoside + H2O
Mass and charge balanced.

The same reaction in each source database:
- MetaCyc RXN-9439: afrormosin-7-O-glucoside + H2O => afrormosin + D-glucopyranose
- ModelSEED rxn42461: H2O + afrormosin-7-O-glucoside = D-Glucose + H+ + Afrormosin
